IMP biosynthesis via de novo pathway in Buchnera aphidicola subsp. Baizongia pistaciae (strain Bp)

Class: Purine metabolism

Sub-pathway: 5-amino-1-(5-phospho-D-ribosyl)imidazole-4-carboxamide from 5-amino-1-(5-phospho-D-ribosyl)imidazole-4-carboxylate
Step 2 of 2: Adenylosuccinate lyase, gene purB (bbp_244), UniProt Q89AM3, EC 4.3.2.2
  N(6)-(1,2-dicarboxyethyl)-AMP => fumarate + AMP [RHEA:16853]
  (2S)-2-[5-amino-1-(5-phospho-beta-D-ribosyl)imidazole-4-carboxamido]succinate => 5-amino-1-(5-phospho-beta-D-ribosyl)imidazole-4-carboxamide + fumarate [RHEA:23920]

Sub-pathway: 5-formamido-1-(5-phospho-D-ribosyl)imidazole-4-carboxamide from 5-amino-1-(5-phospho-D-ribosyl)imidazole-4-carboxamide (10-formyl THF route)
Step 1 of 1: Bifunctional purine biosynthesis protein PurH, gene purH (bbp_032), UniProt Q89B23, EC 2.1.2.3, 3.5.4.10
  (6R)-10-formyltetrahydrofolate + 5-amino-1-(5-phospho-beta-D-ribosyl)imidazole-4-carboxamide = 5-formamido-1-(5-phospho-D-ribosyl)imidazole-4-carboxamide + (6S)-5,6,7,8-tetrahydrofolate [RHEA:22192]
  IMP + H2O = 5-formamido-1-(5-phospho-D-ribosyl)imidazole-4-carboxamide [RHEA:18445]
  Evidence for the pathway: by sequence model

Sub-pathway: IMP from 5-formamido-1-(5-phospho-D-ribosyl)imidazole-4-carboxamide
Step 1 of 1: Bifunctional purine biosynthesis protein PurH, gene purH (bbp_032), UniProt Q89B23, EC 2.1.2.3, 3.5.4.10
  (6R)-10-formyltetrahydrofolate + 5-amino-1-(5-phospho-beta-D-ribosyl)imidazole-4-carboxamide = 5-formamido-1-(5-phospho-D-ribosyl)imidazole-4-carboxamide + (6S)-5,6,7,8-tetrahydrofolate [RHEA:22192]
  IMP + H2O = 5-formamido-1-(5-phospho-D-ribosyl)imidazole-4-carboxamide [RHEA:18445]
  Evidence for the pathway: by sequence model
